Candidate Homo sapiens genes, from OCR of the figure and alias matching: TLR9, TLR1, TLR2, TBK1, RP1, IRAK2

Caption: Targeting pattern-recognition receptor signaling in human intestinal inflammation. (A) The small molecule VB-201 interferes with downstream signaling from TLR2 and has been trialed in ulcerative colitis. (B) Similarly, Bifidobacterium infantis 35624, which probably acts to interfere with the TLR4 signaling pathway, has been trialed in maintaining remission in ulcerative colitis. The results of these two trials are not known. TLR4 is found on the cell membrane in immune cells but in intestinal epithelial cells has been demonstrated intracellularly where it responds to internalized lipopolysaccharide. (C) Alkaline phosphatase detoxifies LPS to inhibit TLR4 signaling and has been shown to be of benefit in ulcerative colitis. It is not known whether it might interfere with intracellular TLR4. Similar benefits have been seen with the TLR9 agonists DIMS0150 and BL7040 (D). (E) TOP1288, a narrow spectrum kinase inhibitor, has effects on p38, Src, Lck, and Syk to reduce colonic IL-6 and -8 in ulcerative colitis. (F) The exact role of apilimod in innate immune sensing is not well understood but there are effects on endosomal maturation and TLR9 sensing—this was not, however, effective in a trial in Crohn’s disease. (G) Laquinimod exerts some effects on antigen presentation by dendritic cells with some improvement in remission in Crohn’s disease.
Paper: Emerging Mechanisms of Innate Immunity and Their Translational Potential in Inflammatory Bowel Disease. Daniele Corridoni, et al. Front Med (Lausanne). 2018;5:32. PMC5825991, F2
Pathway figure: Targeting pattern-recognition receptor signaling in human intestinal inflammation
